glycoprotein 3-alpha-L-fucosyltransferase
KEGG ortholog K00753
EC: 2.4.1.214

[Reactions catalysed]
* GDP-L-fucose + G00015 <=> GDP + G00178 (R06015)
* GDP-L-fucose + G00179 <=> GDP + G13056 (R09318)
* GDP-L-fucose + G10770 <=> GDP + G05477 (R11318)

[Pathways]
* Various types of N-glycan biosynthesis (map00513)
* Metabolic pathways (map01100)

[Functional classification]
* KEGG Orthology (KO) > Brite Hierarchies > Protein families: metabolism > Glycosyltransferases
* Enzymes > 2. Transferases > 2.4  Glycosyltransferases > 2.4.1  Hexosyltransferases > 2.4.1.214  glycoprotein 3-alpha-L-fucosyltransferase
* Glycosyltransferases > Glycan extension > N-Glycan
* Glycosyltransferase reactions [br08203.html] > Fucosyltransferase reactions

[Genes in model organisms]
* Drosophila melanogaster (fruit fly): FucTA
* Caenorhabditis elegans (nematode): fut-4
* Arabidopsis thaliana (thale cress): FUT12, FUT11
* Oryza sativa japonica (Japanese rice): 4345809

[Cross-references]
* GO: 0018392
* CAZy: GT10

[References]
* Fabini G et al. Identification of core alpha 1,3-fucosylated glycans and cloning of the requisite fucosyltransferase cDNA from Drosophila melanogaster. Potential basis of the neural anti-horseadish peroxidase epitope. J Biol Chem 276:28058-67 (2001) doi:10.1074/jbc.M100573200
* Wilson IB et al. Cloning and expression of cDNAs encoding alpha1,3-fucosyltransferase homologues from Arabidopsis thaliana. Biochim Biophys Acta 1527:88-96 (2001) doi:10.1016/S0304-4165(01)00151-9
